Complex: Grip-Glur2/3-liprin-alpha complex
Species: Rattus norvegicus
Database: CORUM
Functions: intracellular protein transport; protein targeting; protein transport; plasma membrane; synapse assembly
Cell line: brain
Purification: anti bait coimmunoprecipitation
Reference: PMID 11931740

Subunits (4):
- Ppfia4 (PPFI scaffold protein A4): Liprin-alpha-4
- Gria3 (glutamate ionotropic receptor AMPA type subunit 3): Glutamate receptor 3
- Grip1 (glutamate receptor interacting protein 1): Glutamate receptor-interacting protein 1
- Gria2 (glutamate ionotropic receptor AMPA type subunit 2): Glutamate receptor 2
